Collagen type XXIV trimer
Organism: Mus musculus
Complex Portal accession: CPX-3001
Also called: Type XXIV collagen
Assembly: Homotrimer

Fibrillar collagen may participate in regulating type I collagen fibrillogenesis at specific anatomical locations during fetal development.

Properties: Triple-helices consisting of about 1000 amino acids per chain forming a coiled coil structure. Each polypeptide forms a left-handed helix in which every third residue, glycine, comes into the centre of the superhelix.

Gene Ontology: extracellular matrix structural constituent (GO:0005201); collagen type XXIV trimer (GO:1990323)

Components:
1. Col24a1 (Collagen alpha-1(XXIV) chain, UniProt Q30D77), 3 copies

Evidence: biological system reconstruction evidence based on inference from background scientific knowledge used in manual assertion (ECO:0005547)
References: PMID 1916105, PMID 17876790, PMID 29853175